ModelSEED biochemistry: EC 5.4.99

86 reactions.

o-Hydroxylaminobenzoate <=> 3-Hydroxyanthranilate
  R07730, rxn07544; EC 5.4.99.-; KEGG R07730; MetaCyc RXN-8846
Squalene 2,3-oxide => multiflorenol
  RXN-12102.c, rxn22389; EC 5.4.99.-; MetaCyc RXN-12102
tRNA-with-uridine-54 <=> tRNA-pseudouridine-54
  tRNA:pseudouridine-55 synthase, rxn22953; EC 5.4.99.-; MetaCyc RXN-12501; also called Pus10; Pus4; TruB; YNL292w (gene name)
Squalene 2,3-oxide <=> CPD2GG-5266
  RXN2GG-5269.c, rxn28829; EC 5.4.99.-
16S-rRNA-uracil1498 <=> 16S-rRNA-pseudouridine516
  rRNA pseudouridine synthase, rxn41377; EC 5.4.99.-; MetaCyc RXN-16477, RXN-22910, RXN3O-9966
L-threo-3-Methylaspartate <=> L-Glutamate
  L-threo-3-Methylaspartate carboxy-aminomethylmutase, rxn00195; EC 5.4.99.1; dG'0 -1.4 +/- 0.0 kcal/mol (openTECR); KEGG R00262; MetaCyc METHYLASPARTATE-MUTASE-RXN; Rhea 12857, 12858, 12859, 12860; also called beta-methylaspartate-glutamate mutase; glutamate isomerase; glutamate mutase; glutamic acid isomerase
L-methylmalonyl-CoA <=> Succinyl-CoA
  (R)-Methylmalonyl-CoA CoA-carbonylmutase, rxn00602; EC 5.4.99.2; dG'0 -1.8 +/- 0.1 kcal/mol (openTECR); KEGG R00833; MetaCyc METHYLMALONYL-COA-MUT-RXN; BiGG MMM, MMM2; Rhea 22888, 22889, 22890, 22891; also called (R)-2-methyl-3-oxopropanoyl-CoA CoA-carbonylmutase [incorrect]; (S)-methylmalonyl-CoA mutase; Methylmalonyl-CoA mutase; methylmalonyl coenzyme A carbonylmutase
L-methylmalonyl-CoA <=> Succinyl-CoA
  (R)-methylmalonyl-CoA CoA-carbonylmutase, rxn20202; EC 5.4.99.2; dG'0 -1.8 +/- 0.1 kcal/mol (openTECR); KEGG R00833; MetaCyc METHYLMALONYL-COA-MUT-RXN; BiGG MMM, MMM2; Rhea 22888, 22889, 22890, 22891; also called (R)-2-methyl-3-oxopropanoyl-CoA CoA-carbonylmutase [incorrect]; (S)-methylmalonyl-CoA mutase; Methylmalonyl-CoA mutase; methylmalonyl coenzyme A carbonylmutase; obsolete duplicate of rxn00602
ALCTT <=> 2-Oxo-3-hydroxyisovalerate
  2-Acetolactate methylmutase, rxn02187; EC 5.4.99.3; dG'0 0.0 +/- 0.0 kcal/mol (eQuilibrator); KEGG R03052; Rhea 16361, 16362, 16363, 16364
2-Aceto-2-hydroxybutanoate <=> 3-Hydroxy-3-methyl-2-oxopentanoate
  RXN-11055.c, rxn21356; EC 5.4.99.3; dG'0 0.0 +/- 0.0 kcal/mol (eQuilibrator); MetaCyc RXN-11055
2-Methyleneglutarate <=> Methylitaconate
  2-methyleneglutarate carboxy-methylenemethylmutase, rxn02756; EC 5.4.99.4; dG'0 0.9 +/- 0.0 kcal/mol (openTECR); KEGG R03908; MetaCyc 2-METHYLENEGLUTARATE-MUTASE-RXN; Rhea 13793, 13794, 13795, 13796; also called 2-methyleneglutarate mutase; alpha-methyleneglutarate mutase
Chorismate => Prephenate
  Chorismate pyruvatemutase, rxn01256; EC 5.4.99.5; KEGG R01715; MetaCyc CHORISMATEMUT-RXN; BiGG ARO7, CHORM; Rhea 13897, 13898, 13899, 13900; also called Chorismate mutase; chorismate mutase; chorismatemutase; hydroxyphenylpyruvate synthase
Chorismate => Prephenate
  chorismate mutase, rxn19309; EC 5.4.99.5; KEGG R01715; MetaCyc CHORISMATEMUT-RXN; BiGG ARO7, CHORM; Rhea 13897, 13898, 13899, 13900; also called Chorismate pyruvatemutase; chorismate pyruvatemutase; chorismatemutase; hydroxyphenylpyruvate synthase; obsolete duplicate of rxn01256, rxn33299
Chorismate => Prephenate
  Chorismate mutase, rxn33299; EC 5.4.99.5; KEGG R01715; MetaCyc CHORISMATEMUT-RXN; BiGG ARO7, CHORM; Rhea 13897, 13898, 13899, 13900; also called Chorismate pyruvatemutase; chorismate pyruvatemutase; chorismatemutase; hydroxyphenylpyruvate synthase; obsolete duplicate of rxn01256, rxn19309
Squalene 2,3-oxide => Lanosterol
  (S)-2,3-Epoxysqualene mutase (cyclizing, lanosterol-forming), rxn02290; EC 5.4.99.7; KEGG R03199; MetaCyc LANOSTEROL-SYNTHASE-RXN; BiGG ERG7, LNSTLS; Rhea 14621, 14622, 14623, 14624; also called (3S)-2,3-epoxy-2,3-dihydrosqualene mutase (cyclizing, lanosterol-forming); 2,3-epoxysqualene lanosterol cyclase; 2,3-oxidosqualene cyclase; 2,3-oxidosqualene sterol cyclase
Squalene 2,3-oxide => Lanosterol
  oxidosqualene-lanosterol cyclase, rxn20024; EC 5.4.99.7; KEGG R03199; MetaCyc LANOSTEROL-SYNTHASE-RXN; BiGG ERG7, LNSTLS; Rhea 14621, 14622, 14623, 14624; also called (3S)-2,3-epoxy-2,3-dihydrosqualene mutase (cyclizing, lanosterol-forming); (S)-2,3-Epoxysqualene mutase (cyclizing, lanosterol-forming); (S)-2,3-epoxysqualene mutase (cyclizing, lanosterol-forming); 2,3-epoxysqualene lanosterol cyclase; obsolete duplicate of rxn02290, rxn20025
Squalene 2,3-oxide => Lanosterol
  oxidosqualene-lanosterol cyclase, rxn20025; EC 5.4.99.7; KEGG R03199; MetaCyc LANOSTEROL-SYNTHASE-RXN; BiGG ERG7, LNSTLS; Rhea 14621, 14622, 14623, 14624; also called (3S)-2,3-epoxy-2,3-dihydrosqualene mutase (cyclizing, lanosterol-forming); (S)-2,3-Epoxysqualene mutase (cyclizing, lanosterol-forming); (S)-2,3-epoxysqualene mutase (cyclizing, lanosterol-forming); 2,3-epoxysqualene lanosterol cyclase; obsolete duplicate of rxn02290, rxn20024
Squalene 2,3-oxide <=> Cycloartenol
  (S)-2,3-Epoxysqualene mutase (cyclizing, cycloartenol-forming), rxn02291; EC 5.4.99.8; KEGG R03200; MetaCyc CYCLOARTENOL-SYNTHASE-RXN; Rhea 21308, 21309, 21310, 21311; also called (3S)-2,3-epoxy-2,3-dihydrosqualene mutase (cyclizing, cycloartenol-forming); 2,3-epoxysqualene cycloartenol-cyclase; 2,3-epoxysqualene-cycloartenol cyclase; 2,3-oxidosqualene-cycloartenol cyclase
UDP-galactose <=> UDP-D-galacto-1,4-furanose
  UDP-D-galactopyranose furanomutase, rxn00358; EC 5.4.99.9; dG'0 2.8 +/- 0.5 kcal/mol (eQuilibrator); KEGG R00505; MetaCyc GALPMUT-RXN; BiGG UDPGALM; also called UDP-alpha-D-galactopyranose furanomutase; UDP-galactopyranose mutase; UDPgalactopyranose mutase
UDP-D-galactopyranose <=> UDP-D-galacto-1,4-furanose
  unnamed reaction, rxn40946; EC 5.4.99.9; dG'0 2.2 +/- 0.2 kcal/mol (eQuilibrator); MetaCyc GALPMUT-RXN; Rhea 24132, 24133, 24134, 24135
Sucrose <=> Palatinose
  Sucrose glucosylmutase, rxn00582; EC 5.4.99.11; dG'0 -3.5 +/- 0.7 kcal/mol (eQuilibrator); KEGG R00810, R06217; MetaCyc ISOMALTULOSE-SYNTHASE-RXN; BiGG ISOMS; Rhea 24032, 24033, 24034, 24035; also called isomaltulose synthase; isomaltulose synthetase; sucrose alpha-glucosyltransferase; trehalulose synthase
tRNA uridine <=> tRNA pseudouridine
  tRNA-uridine uracilmutase, rxn06298; EC 5.4.99.12; KEGG R03020; also called tRNA pseudouridylate synthase I; tRNA-pseudouridine synthase I; tRNA-uridine isomerase
tRNA-uridine-38-40 <=> tRNA-pseudouridine-38-40
  tRNA pseudouridine synthase I, rxn27390; EC 5.4.99.12; MetaCyc TRNA-PSEUDOURIDINE-SYNTHASE-I-RXN; also called PSUI; TruA; hisT (gene name); pseudouridine synthase
tRNA uridine <=> tRNA pseudouridine
  tRNA-pseudouridine synthase I, rxn29934; EC 5.4.99.12; KEGG R03020; also called tRNA pseudouridylate synthase I; tRNA-uridine isomerase; tRNA-uridine uracilmutase; obsolete duplicate of rxn06298
tRNA-uridine-38-40 <=> tRNA-pseudouridine-38-40
  tRNA-pseudouridine synthase I, rxn29935; EC 5.4.99.12; MetaCyc TRNA-PSEUDOURIDINE-SYNTHASE-I-RXN; also called PSUI; TruA; hisT (gene name); pseudouridine synthase; obsolete duplicate of rxn27390, rxn38816
tRNA-uridine-38-40 <=> tRNA-pseudouridine-38-40
  tRNA-pseudouridine synthase I, rxn38816; EC 5.4.99.12; MetaCyc TRNA-PSEUDOURIDINE-SYNTHASE-I-RXN; also called PSUI; TruA; hisT (gene name); pseudouridine synthase; obsolete duplicate of rxn27390, rxn29935
Isobutyryl-CoA <=> Butyryl-CoA
  2-Methylpropanoyl-CoA CoA-carbonylmutase, rxn00877; EC 5.4.99.13; dG'0 -0.5 +/- 0.2 kcal/mol (eQuilibrator); KEGG R01181; MetaCyc ISOBUTYRYL-COA-MUTASE-RXN; Rhea 13141, 13142, 13143, 13144; also called butyryl-CoA:isobutyryl-CoA mutase; isobutyryl coenzyme A mutase; isobutyryl-CoA mutase
4-Methylmuconolactone => 3-Methylmuconolactone
  4-Carboxymethyl-4-methylbut-2-en-1,4-olide methylmutase, rxn03109; EC 5.4.99.14; KEGG R04510; MetaCyc 5.4.99.14-RXN; Rhea 19237, 19238, 19239, 19240; also called 4-carboxymethyl-4-methylbutenolide mutase; 4-methyl-2-enelactone isomerase; 4-methyl-3-enelactone methyl isomerase; 4-methylmuconolactone methylisomerase
Amylose <=> 4-alpha-D-(1,4-alpha-D-Glucanosyl)n trehalose
  1,4-alpha-D-Glucan 1-alpha-D-glucosylmutase, rxn06051; EC 5.4.99.15; KEGG R01824; not balanced as written (MI:C:12/H:22/O:11/R:-2)
Maltodextrins <=> MALTOOLIGOSYLTREHALOSE
  (1->4)-alpha-D-glucan 1-alpha-D-glucosylmutase, rxn18987; EC 5.4.99.15; MetaCyc 5.4.99.15-RXN; also called malto-oligosyltrehalose synthase; maltodextrin alpha-D-glucosyltransferase
Maltose <=> TRHL
  Maltose alpha-D-glucosylmutase, rxn01134; EC 5.4.99.16; dG'0 -0.6 +/- 0.5 kcal/mol (eQuilibrator); KEGG R01557, R06218; MetaCyc 5.4.99.16-RXN; BiGG MTI, TREHS; Rhea 15145, 15146, 15147, 15148; also called maltose alpha-D-glucosyltransferase; maltose glucosylmutase; maltose trehalose isomerase; trehalose synthase
alpha-Maltose <=> TRHL
  Maltose alpha-D-glucosylmutase, rxn15225; EC 5.4.99.16; dG'0 -0.7 +/- 0.7 kcal/mol (eQuilibrator); KEGG R01557; MetaCyc 5.4.99.16-RXN
Maltose <=> TRHL
  Maltose alpha-D-glucosylmutase, rxn15226; EC 5.4.99.16; dG'0 -0.6 +/- 0.5 kcal/mol (eQuilibrator); KEGG R01557, R06218; MetaCyc 5.4.99.16-RXN; BiGG MTI, TREHS; Rhea 15145, 15146, 15147, 15148; also called maltose alpha-D-glucosyltransferase; maltose glucosylmutase; maltose trehalose isomerase; trehalose synthase; obsolete duplicate of rxn01134
Supraene => Diploptene
  squalene mutase (cyclizing), rxn05070; EC 5.4.99.17; KEGG R07322; MetaCyc 5.4.99.17-RXN; Rhea 17637, 17638, 17639, 17640; also called squalene mutase (cyclizing, hop-22(29)-ene-forming); squalene-hopene cyclase
5'-Phosphoribosyl-4-carboxy-5-aminoimidazole => H+ + 5-phosphoribosyl-5-carboxyaminoimidazole
  5-carboxyamino-1-(5-phospho-D-ribosyl)imidazole carboxymutase, rxn05115; EC 5.4.99.18; KEGG R07405; MetaCyc RXN0-743; BiGG AIRC3; Rhea 13193, 13194, 13195, 13196; also called phosphoribosylaminoimidazole carboxylase (mutase rxn); phosphoribosylaminoimidazole carboxylase, mutase subunit; phosphoribosylaminoimidazolecarboxylase-mutaserxn
5'-Phosphoribosyl-4-carboxy-5-aminoimidazole => H+ + 5-carboxyamino-1-(5-phospho-D-ribosyl)imidazole
  PurE, rxn18988; EC 5.4.99.18; MetaCyc 5.4.99.18-RXN; also called 5-(carboxyamino)imidazole ribonucleotide mutase; 5-carboxyamino-1-(5-phospho-D-ribosyl)imidazole carboxymutase; N5-CAIR mutase; N5-carboxyaminoimidazole ribonucleotide mutase
16S-rRNA-uridine516 <=> 16S-rRNA-pseudouridine516
  RsuA, rxn22173; EC 5.4.99.19; MetaCyc RXN-11833; also called 16S PsiI516 synthase; 16S RNA pseudouridine 516 synthase; 16S RNA pseudouridine516 synthase; 16S RNA psi516 synthase
23S-rRNA-uridine2457 <=> 23S-rRNA-pseudouridine2457
  23S rRNA pseudouridine2457 synthase, rxn22174; EC 5.4.99.20; MetaCyc RXN-11834; also called 23S rRNA-uridine2457 uracil mutase; RluE; YmfC
23S-rRNA-uridine2604 <=> 23S-rRNA-pseudouridine2604
  23S rRNA-uridine2604 uracil mutase, rxn22175; EC 5.4.99.21; MetaCyc RXN-11835; also called 23S rRNA pseudouridine2604 synthase; RluF; YjbC
23S-rRNA-uridine2605 <=> 23S-rRNA-pseudouridine2605
  23S rRNA-uridine2605 uracil mutase, rxn22176; EC 5.4.99.22; MetaCyc RXN-11836; also called 23S rRNA pseudouridine2605 synthase; RluB; YciL
23S-rRNA-uridine1911-1915-1917 <=> 23S-rRNA-pseudouridine1911-1915-1917
  23S rRNA pseudouridine1911/1915/1917 synthase, rxn22177; EC 5.4.99.23; MetaCyc RXN-11837; also called 23S rRNA-uridine1911/1915/1917 uracil mutase; RluD; pseudouridine synthase RluD
23S-rRNA-uridine955-2504-2580 <=> 23S-rRNA-pseudouridine955-2504-2580
  23S rRNA pseudouridine955/2504/2580 synthase, rxn22178; EC 5.4.99.24; MetaCyc RXN-11838; also called 23S rRNA-uridine955/2504/2580 uracil mutase; RluC; pseudouridine synthase RluC
tRNA-uridine55 <=> tRNA-pseudouridine55
  tRNA:pseudouridine-55 synthase, rxn22179; EC 5.4.99.25; MetaCyc RXN-11839; also called Pus10; Pus4; TruB; YNL292w (gene name)
tRNA-uridine65 <=> tRNA-pseudouridine65
  tRNA pseudouridine65 synthase, rxn22180; EC 5.4.99.26; MetaCyc RXN-11840; also called TruC; YqcB; tRNA-uridine65 uracil mutase
tRNA-uridine13 <=> tRNA-pseudouridine13
  YgbO, rxn22181; EC 5.4.99.27; MetaCyc RXN-11841; also called Pus7 protein; Pus7p; RNA:PSI-synthase Pus7p; RNA:pseudouridine-synthase Pus7p
tRNA-uridine32 <=> tRNA-pseudouridine32
  pseudouridine synthase RluA (ambiguous), rxn22182; EC 5.4.99.28; MetaCyc RXN-11842; also called Pus9p; Rib2/Pus8p; RluA (ambiguous); tRNA pseudouridine32 synthase
Uridine32-in-tRNA <=> tRNA-pseudouridine32
  unnamed reaction, rxn46946; EC 5.4.99.28; MetaCyc RXN-11842
23S-rRNA-uridine746 <=> 23S-rRNA-pseudouridine746
  23S RNA PSI746 synthase, rxn22183; EC 5.4.99.29; MetaCyc RXN-11843; also called 23S rRNA pseudouridine synthase; 23S rRNA pseudouridine746 synthase; 23S rRNA-uridine746 uracil mutase; RluA (ambiguous)
UDP-L-arabinose <=> UDP-L-arabinofuranose
  UDP-L-arabinopyranose furanomutase, rxn15898; EC 5.4.99.30; dG'0 2.2 +/- 0.3 kcal/mol (eQuilibrator); KEGG R09009; MetaCyc RXN-11552; Rhea 28350, 28351, 28352, 28353; also called Os03g0599800 protein; Os03g40270 protein; Os07g41360 protein; OsUAM1
UDP-L-arabinofuranose <=> UDP-L-arabinose
  RGP1, rxn21936; EC 5.4.99.30; dG'0 -2.2 +/- 0.3 kcal/mol (eQuilibrator); KEGG R09009; MetaCyc RXN-11552; Rhea 28350, 28351, 28352, 28353; also called Os03g0599800 protein; Os03g40270 protein; Os07g41360 protein; OsUAM1; obsolete duplicate of rxn15898
Squalene 2,3-oxide => Thalianol
  (S)-2,3-epoxysqualene mutase (cyclizing, thalianol-forming), rxn16555; EC 5.4.99.31; KEGG R09709; MetaCyc RXN-9630; Rhea 26160, 26161, 26162, 26163; also called (3S)-2,3-epoxy-2,3-dihydrosqualene mutase (cyclizing, thalianol-forming); thalianol synthase
Squalene 2,3-oxide => (17Z)-Protosta-17(20),24-dien-3beta-ol
  (S)-2,3-epoxysqualene mutase [cyclizing, (17Z)-protosta-17(20),24-dien-3beta-ol-forming], rxn16535; EC 5.4.99.32; KEGG R09689; MetaCyc RXN-12329; also called (3S)-2,3-epoxy-2,3-dihydrosqualene mutase [cyclizing, (17Z)-protosta-17(20),24-dien-3beta-ol-forming]; PdsA; protostadienol synthase
Squalene 2,3-oxide => Cucurbitadienol
  (S)-2,3-epoxysqualene mutase (cyclizing, cucurbitadienol-forming), rxn16534; EC 5.4.99.33; KEGG R09688; MetaCyc RXN-12327; Rhea 30999, 31000, 31001, 31002; also called (3S)-2,3-epoxy-2,3-dihydrosqualene mutase (cyclizing, cucurbitadienol-forming); CPQ (gene name); cucurbitadienol synthase
Squalene 2,3-oxide => Germanicol
  (S)-2,3-epoxysqualene mutase (cyclizing, germanicol-forming), rxn16556; EC 5.4.99.34; KEGG R09710; MetaCyc RXN-9915; Rhea 31003, 31004, 31005, 31006; also called (3S)-2,3-epoxy-2,3-dihydrosqualenee mutase (cyclizing, germanicol-forming); RsM1; germanicol synthase
Squalene 2,3-oxide => Taraxerol
  (S)-2,3-epoxysqualene mutase (cyclizing, taraxerol-forming), rxn16318; EC 5.4.99.35; KEGG R09476; MetaCyc RXN-9916; Rhea 30431, 30432, 30433, 30434; also called (3S)-2,3-epoxy-2,3-dihydrosqualene mutase (cyclizing, taraxerol-forming); RsM2; taraxerol synthase
Squalene 2,3-oxide => Isomultiflorenol
  (S)-2,3-epoxysqualene mutase (cyclizing, isomultiflorenol-forming), rxn16557; EC 5.4.99.36; KEGG R09711; MetaCyc RXN-12103; Rhea 30451, 30452, 30453, 30454; also called (3S)-2,3-epoxy-2,3-dihydrosqualenee mutase (cyclizing, isomultiflorenol-forming); LcIMS1; isomultiflorenol synthase
Supraene => Dammara-20,24-diene
  squalene mutase (cyclizing, dammara-20,24-diene-forming), rxn16558; EC 5.4.99.37; KEGG R09712; MetaCyc RXN-9895; Rhea 31023, 31024, 31025, 31026; also called dammaradiene synthase
Squalene 2,3-oxide => Camelliol C
  (3S)-2,3-epoxy-2,3-dihydrosqualene mutase (cyclizing, camelliol-C-forming), rxn16559; EC 5.4.99.38; KEGG R09713; MetaCyc RXN-12330; Rhea 31011, 31012, 31013, 31014; also called CAMS1; LUP3 (gene name); camelliol C synthase
Squalene 2,3-oxide => beta-Amyrin
  (3S)-2,3-epoxy-2,3-dihydrosqualene mutase (cyclizing, beta-amyrin-forming), rxn04330; EC 5.4.99.39; KEGG R06469; MetaCyc RXN-7570; also called 2,3-oxidosqualene beta-amyrin cyclase; AsbAS1; BPY; BgbAS
Squalene 2,3-oxide => alpha-Amyrin
  (3S)-2,3-epoxy-2,3-dihydrosqualene mutase (cyclizing, alpha-amyrin-forming), rxn04332; EC 5.4.99.40; KEGG R06471; MetaCyc RXN-8434; Rhea 31387, 31388, 31389, 31390; also called 2,3-oxidosqualene alpha-amyrin cyclase; alpha-amyrin synthase; mixed amyrin synthase
Squalene 2,3-oxide => Lupeol
  (3S)-2,3-epoxy-2,3-dihydrosqualene mutase (cyclizing, lupeol-forming), rxn04327; EC 5.4.99.41; KEGG R06466; MetaCyc RXN-111; Rhea 31383, 31384, 31385, 31386; also called BPW; LUPI; RcLUS; lupeol synthase
Uridine31-in-tRNA <=> tRNA-pseudouridine-31
  Pus6p, rxn22952; EC 5.4.99.42; MetaCyc RXN-12499; also called tRNA pseudouridine31 synthase; tRNA-uridine31 uracil mutase
21S-rRNA-uridine-2819 <=> 21S-rRNA-Pseudouridine-2819
  21S rRNA-uridine2819 uracil mutase, rxn22951; EC 5.4.99.43; MetaCyc RXN-12498; also called 21S rRNA pseudouridine2819 synthase; Pus5p
Mitochondrial-tRNA-Uridines-27-28 <=> Mitochondrial-tRNA-Pseudouridines-27-28
  Pus2, rxn22950; EC 5.4.99.44; MetaCyc RXN-12497; also called Pus2p; RNA:pseudouridine synthases 2; tRNA pseudouridine27/28 synthase; tRNA-uridine27/28 uracil mutase
tRNA-uridine-38-39 <=> tRNA-pseudouridine-38-39
  Deg1, rxn23133; EC 5.4.99.45; MetaCyc RXN-12727; also called Pus3p; pseudouridine synthase 3; tRNA pseudouridine38/39 synthase; tRNA-uridine38/39 uracil mutase
Squalene 2,3-oxide => Shionon
  (3S)-2,3-epoxy-2,3-dihydrosqualene mutase (cyclizing, shionone-forming), rxn16744; EC 5.4.99.46; KEGG R09906; MetaCyc RXN-12841; Rhea 31847, 31848, 31849, 31850; also called shionone synthase
Squalene 2,3-oxide => Parkeol
  (3S)-2,3-epoxy-2,3-dihydrosqualene mutase (cyclizing, parkeol-forming), rxn16745; EC 5.4.99.47; KEGG R09907; MetaCyc RXN-12842; Rhea 31851, 31852, 31853, 31854; also called parkeol synthase
Squalene 2,3-oxide => Achilleol B
  (3S)-2,3-epoxy-2,3-dihydrosqualene mutase (cyclizing, achilleol-B-forming), rxn16746; EC 5.4.99.48; KEGG R09908; MetaCyc RXN-12843; Rhea 31855, 31856, 31857, 31858; also called achilleol B synthase
Squalene 2,3-oxide => Glutinol
  (3S)-2,3-epoxy-2,3-dihydrosqualene mutase (cyclizing, glutinol-forming), rxn16747; EC 5.4.99.49; KEGG R09909; MetaCyc RXN-12099; Rhea 31859, 31860, 31861, 31862; also called glutinol synthase
Squalene 2,3-oxide => Friedelin
  (3S)-2,3-epoxy-2,3-dihydrosqualene mutase (cyclizing, friedelin-forming), rxn16748; EC 5.4.99.50; KEGG R09910; MetaCyc RXN-12101; Rhea 31863, 31864, 31865, 31866; also called friedelin synthase
Squalene 2,3-oxide <=> Baccharis oxide
  (3S)-2,3-epoxy-2,3-dihydrosqualene mutase (cyclizing, baccharis-oxide-forming), rxn16749; EC 5.4.99.51; KEGG R09911; MetaCyc RXN-12844; Rhea 31867, 31868, 31869, 31870; also called baccharis oxide synthase
Squalene 2,3-oxide => alpha-seco-Amyrin
  (3S)-2,3-epoxy-2,3-dihydrosqualene mutase (cyclizing, alpha-seco-amyrin-forming), rxn16750; EC 5.4.99.52; KEGG R09912; MetaCyc RXN-12845; Rhea 31871, 31872, 31873, 31874; also called alpha-seco-amyrin synthase
Squalene 2,3-oxide => Marneral
  (3S)-2,3-epoxy-2,3-dihydrosqualene mutase (cyclizing, marneral-forming), rxn16751; EC 5.4.99.53; KEGG R09913; MetaCyc RXN-9664; Rhea 31875, 31876, 31877, 31878; also called marneral synthase
Squalene 2,3-oxide => beta-seco-Amyrin
  (3S)-2,3-epoxy-2,3-dihydrosqualene mutase (cyclizing, beta-seco-amyrin-forming), rxn16752; EC 5.4.99.54; KEGG R09914; MetaCyc RXN-12846; Rhea 31879, 31880, 31881, 31882; also called beta-seco-amyrin synthase
Squalene 2,3-oxide => delta-Amyrin
  (3S)-2,3-epoxy-2,3-dihydrosqualene mutase (cyclizing, delta-amyrin-forming), rxn16753; EC 5.4.99.55; KEGG R09915; MetaCyc RXN-12847; Rhea 31883, 31884, 31885, 31886; also called SlTTS2 (gene name); delta-amyrin synthase
Squalene 2,3-oxide => Tirucalla-7,24-dien-3beta-ol
  (3S)-2,3-epoxy-2,3-dihydrosqualene mutase (cyclizing, tirucalla-7,24-dien-3beta-ol-forming), rxn16754; EC 5.4.99.56; KEGG R09916; Rhea 31887, 31888, 31889, 31890
Squalene 2,3-oxide => tirucalla-7,24-diene-3beta-ol
  PEN3, rxn22780; EC 5.4.99.56; MetaCyc RXN-12326; also called (3S)-2,3-epoxy-2,3-dihydrosqualene mutase (cyclizing, tirucalla-7,24-dien-3beta-ol-forming); tirucalladienol synthase
Squalene 2,3-oxide => Baruol
  (3S)-2,3-epoxy-2,3-dihydrosqualene mutase (cyclizing, baruol-forming), rxn16755; EC 5.4.99.57; KEGG R09917; MetaCyc RXN-9685; Rhea 31987, 31988, 31989, 31990; also called baruol synthase
L-Lysine <=> (2R,3R)-3-methylornithine
  (2R,3R)-3-methylornithine synthase, rxn19159; EC 5.4.99.58; dG'0 -0.3 +/- 0.5 kcal/mol (eQuilibrator); KEGG R10010; MetaCyc RXN-13074; Rhea 32759, 32760, 32761, 32762; also called L-lysine carboxy-aminomethylmutase; lysine mutase
dTDP-D-fucose <=> dTDP-alpha-D-fucofuranose
  dTDP-alpha-D-fucopyranose furanomutase, rxn40307; EC 5.4.99.59; dG'0 1.6 +/- 0.2 kcal/mol (eQuilibrator); KEGG R10536; Rhea 36815, 36816, 36817, 36818
dTDP-D-fucose <=> dTDP-D-beta-fucofuranose
  unnamed reaction, rxn44834; EC 5.4.99.59; dG'0 1.6 +/- 0.2 kcal/mol (eQuilibrator); MetaCyc RXN-14533
2 H+ + cobalt-precorrin-8x <=> Cobyrinate
  RXN-8768.c, rxn25132; EC 5.4.99.60; MetaCyc RXN-8768; Rhea 16209, 16210, 16211, 16212
(2R)-Ethylmalonyl-CoA <=> (2S)-Methylsuccinyl-CoA
  (2R)-ethylmalonyl-CoA CoA-carbonylmutase, rxn16151; EC 5.4.99.63; dG'0 -0.0 +/- 0.0 kcal/mol (eQuilibrator); KEGG R09292; MetaCyc RXN-8958; Rhea 45576, 45577, 45578, 45579
2-hydroxy-2-methylpropanoyl-CoA <=> (S)-3-Hydroxybutyryl-CoA
  unnamed reaction, rxn43314; EC 5.4.99.64; dG'0 -0.7 +/- 0.6 kcal/mol (eQuilibrator); MetaCyc RXN-17605; Rhea 49592, 49593, 49594, 49595
(3S,22S)-2,3:22,23-diepoxy-2,3,22,23-tetrahydrosqualene => (21S)-21,22-epoxypolypoda-8(26)-13,17-trien-3beta-ol
  unnamed reaction, rxn41186; EC 5.4.99.65; MetaCyc RXN-19013; Rhea 54664, 54665, 54666, 54667
(21S)-21,22-epoxypolypoda-8(26)-13,17-trien-3beta-ol => 8,14-secogammacera-8(26),14(27)-diene-3beta,21alpha-diol
  unnamed reaction, rxn43526; EC 5.4.99.66; MetaCyc RXN-19014; Rhea 54668, 54669, 54670, 54671